# Gsk3b (glycogen synthase kinase 3 beta)

Organism: Mus musculus
Source: PhosphoSitePlus regulatory sites

Modified sites with a known effect (6):
- S9 phosphorylation: SGRPRTTsFAESCKP | function: molecular association, regulation; protein stabilization; acetylation; enzymatic activity, inhibited; activity, inhibited; enzymatic activity, induced; phosphorylation; activity, induced; intracellular localization | process: cell cycle regulation; carcinogenesis, induced; cell motility, induced; cell adhesion, induced; signaling pathway regulation; cell growth, induced; transcription, inhibited; cell growth, altered; cell differentiation, inhibited; cell growth, inhibited; transcription, induced; transcription, altered; neural plasticity; cell differentiation, induced; apoptosis, inhibited; cytoskeletal reorganization; autophagy, inhibited | protein binding: 14-3-3 zeta (induced) | note: induces Nrf2 translocation thus regulating the NRF2 pathway and acute lung injury; AKT1 signaling cascade; induces CTNNB1 stabilization | PMID 11035810; 12095987; 14522959; 15791206; 15845746; 16055726; 17178402; 18851840; 19106302; 19138937; 20111716; 20332342; 20592205; 20724593; 21821713; 21998135; 22172670; 24577082; 24580743; 24614172; 24618832; 28562582; 30317528; 31672472; 32209671; 33192176; 33275593; 33288902; 33804171; 33829789; 33863923; 34140410; 34203583; 34453977; 34638997; 34642308; 34710087; 34778891; 34794022; 34930892; 34949833; 35145222; 35358489; 35950912; 36027949; 36065437; 36090685; 36103829; 36209826; 36293516; 37033243; 37370133; 37392853; 37566044; 37580771; 37853474; 38102662; 38182004; 38323226
- K15 acetylation: TSFAESCkPVQQPSA | function: phosphorylation | note: mutation K15 to K15R increase phosphorylation | PMID 37162940
- S21 phosphorylation: CKPVQQPsAFGSMKV | process: cell differentiation, induced; transcription, induced | note: inhibits degradation of ?-catenin | PMID 34140410
- Y216 phosphorylation: RGEPNVSyICSRYYR | domain Pkinase | function: activity, induced; protein degradation; molecular association, regulation; phosphorylation; enzymatic activity, induced | process: cell differentiation, inhibited; neural plasticity; cell growth, induced; cell differentiation, induced; transcription, inhibited; signaling pathway regulation | protein binding: SNCA (induced) | PMID 17403689; 21445308; 21998135; 32209671; 33655459; 33829789; 36103829; 36293516
- T356 phosphorylation: KLPNGRDtPALFNFT | function: enzymatic activity, inhibited; phosphorylation | process: cell differentiation, induced; transcription, induced | note: decreased  phosphorylation of Tau at Thr-212,  obesity-resistant phenotype; NFAT transcription induced | PMID 25477508
- S389 phosphorylation: ARIQAAAsPPANATA | function: intracellular localization; enzymatic activity, inhibited; phosphorylation | process: transcription, induced; signaling pathway regulation | note: inhibits mTOR complex 1 signaling, primes phosphorylation at S9 and inhibits phosphorylation of p70S6K, enhances cardiomyocyte survival and protects from cardiomyocyte hypertrophy; NFAT transcription induced; nuclear GSK3B, V(D)J recombination | PMID 18451303; 25477508; 26822034; 34948382

Protein type: EC 2.7.11.1; EC 2.7.11.26; KINASE; Kinase, protein; Protein kinase, CMGC; Protein kinase, Ser/Thr (non-receptor)
UniProt: Q9WV60
